Regulatory circuitry linking CsrA to PGA synthesis
Translational Repression of NhaR, a Novel Pathway for Multi-Tier Regulation of Biofilm Circuitry by CsrA. Archana Pannuri, et al. J Bacteriol. 2012 Jan;194(1):79-89. PMC3256615, F8

Regulatory circuitry linking CsrA to PGA synthesis. CsrA represses at least three pathways that are needed for synthesis of PGA, as established herein and previously.
